MCFD2: pathway-derived functional interactions
Reactome functional interaction network. Organism: Homo sapiens.

- MCFD2 is acted on by [catalysis] CSNK1D.
- MCFD2 is functionally linked, without direction, to [same complex, same reaction] TRAPPC2B.
- MCFD2 is functionally linked, without direction, to [same complex, shared input] F5, F8, GOLGA2, GORASP1, RAB1A, SAR1B, SEC13, SEC16A, SEC16B, SEC22B, SEC23A, SEC23IP, SEC24A, SEC24B, SEC24C, SEC24D, SEC31A, TFG, TRAPPC1, TRAPPC10, TRAPPC2L, TRAPPC3, TRAPPC4, TRAPPC5, TRAPPC6A, TRAPPC6B, TRAPPC9, USO1.
- MCFD2 is functionally linked, without direction, to [same complex] LMAN1.
- MCFD2 is functionally linked, without direction, to [shared input] BET1, GOSR2, SCFD1, STX5.